yjbJ
Escherichia coli K-12 MG1655, RegulonDB 14.5

Location: 4259237-4259446, forward strand
Promoter sequences: the transcription start is the capital letter

Genes in order:
1. yjbJ (b4045): putative stress response protein YjbJ

Transcription units:
- yjbJ; activated by ppGpp; repressed by FliZ. Weak evidence, PMID 23421615.
